Kcnq2, Kcnq3 mouse PMID:23716673
GO-CAM causal activity model. Organism: Mus musculus.
Gene products: Kcnq2, Kcnq3

Activities:
1. activity of Kcnq2 [genetic interaction: PMID 23716673]
   is causally upstream of or within sensory perception of sound [genetic interaction: PMID 23716673]
2. activity of Kcnq3 [genetic interaction: PMID 23716673]
   is causally upstream of or within sensory perception of sound [genetic interaction: PMID 23716673]
3. activity of Kcnq2 [genetic interaction: PMID 23716673]
   is causally upstream of or within action potential initiation [genetic interaction: PMID 23716673]
4. activity of Kcnq3 [genetic interaction: PMID 23716673]
   is causally upstream of or within action potential initiation [genetic interaction: PMID 23716673]
5. activity of Kcnq2 [genetic interaction: PMID 23716673]
   is causally upstream of or within response to auditory stimulus [genetic interaction: PMID 23716673]
6. activity of Kcnq3 [genetic interaction: PMID 23716673]
   is causally upstream of or within response to auditory stimulus [genetic interaction: PMID 23716673]
7. activity of Kcnq2 [genetic interaction: PMID 23716673]
   is causally upstream of or within regulation of action potential firing threshold [genetic interaction: PMID 23716673]
8. activity of Kcnq3 [genetic interaction: PMID 23716673]
   is causally upstream of or within regulation of action potential firing threshold [genetic interaction: PMID 23716673]
9. potassium channel activity, enabled by Kcnq2 [genetic interaction: PMID 23716673]
10. potassium channel activity, enabled by Kcnq3 [genetic interaction: PMID 23716673]